o-Tolualdehyde (cpd04452) in ModelSEED biochemistry

formula C8H8O, charge 0, mass 120.0; SMILES Cc1ccccc1C=O; InChIKey BTFQKIATRPGRBS-UHFFFAOYSA-N

Synonyms: 2-Formyltoluene; 2-Methylbenzaldehyde; o-Toluic aldehyde

KEGG C07214

Formed in:
- NAD + 2-Methylbenzyl alcohol <=> NADH + H+ + o-Tolualdehyde (rxn03650, EC 1.1.1.90)
Consumed in:
- H2O + NADP + o-Tolualdehyde => NADPH + 2 H+ + o-Toluate (rxn03934, EC 1.2.1.28, 1.2.1.7)